Blood flow controls bone vascular function and osteogenesis
Blood flow controls bone vascular function and osteogenesis. Saravana K. Ramasamy, et al. Nat Commun. 2016;7:13601. PMC5150650, F7

Postnatal angiogenesis in bone involves the formation of arch and bud structures. Blood flow is higher in metaphyseal type H vessels, which correlates with higher expression and activity of the Notch pathway. Reduction of flow impaired endothelial Notch activity, bone angiogenesis and osteogenesis. In aged mice, type H capillaries, vessel buds, endothelial Notch signalling and osteogenesis were low, all of which were reactivated by induction of EC-specific Notch activity leading to significant increases in osteoprogenitors and mineralized bone.

Possible Homo sapiens genes, matched automatically to the figure's text: CASP14, NOTCH4, NOTCH1, NOTCH2, NOTCH3
